# copper chaperone
KEGG ortholog K07213
Symbol: ATOX1, ATX1, copZ, golB

Pathways
- Mineral absorption (map04978)

Genes in model organisms
- Homo sapiens (human): ATOX1
- Mus musculus (house mouse): Atox1
- Drosophila melanogaster (fruit fly): Atox1
- Caenorhabditis elegans (nematode): cuc-1
- Saccharomyces cerevisiae (budding yeast): ATX1
- Arabidopsis thaliana (thale cress): ATX1, CCH
- Bacillus subtilis subsp. subtilis 168: copZ
- Rattus norvegicus (rat): Atox1
- Danio rerio (zebrafish): atox1
- Schizosaccharomyces pombe (fission yeast): atx1
- Synechocystis sp. PCC 6803: ssr2857

Cross-references
- COG: COG2608
- GO: 0016531

References
- Checa SK et al. Bacterial sensing of and resistance to gold salts. Mol Microbiol 63:1307-18 (2007) doi:10.1111/j.1365-2958.2007.05590.x
